# Cd209f
Organism: Mus musculus

Ligands in cell-cell communication lists:
Icam5 (Intercellular adhesion molecule 5): listed by CellChatDB v2; ICAM signalling; cell-cell contact; PMID 15795245